Organism: Homo sapiens

Regulation collected from pathway and interaction resources:
1. EGFR (Epidermal growth factor receptor) acts on [this gene product] [HPRD, NetPath, PhosphoPoint; PMID 15282306, 19531499]
2. Signalling regulators without a cited paper, each activates [this gene product]: CTNNB1, HNF1A, LEF1, NR0B2, NR1H3, NR2F1, RXRA [Wang]; NFKB1 [SPIKE]
3. Signalling regulators without a cited paper, each inhibits [this gene product]: JUN, PPARA, RELA, SP1, STAT5A, STAT5B [Wang]
4. CEBPB (CCAAT/enhancer-binding protein beta) regulates transcription of [this gene product] [HTRIdb, KEGG, DoRothEA confidence D; PMID 18367585]
5. FOS (Protein c-Fos) regulates transcription of [this gene product] [HTRIdb, KEGG, DoRothEA confidence D; PMID 9620167]
6. hsa-miR-101-3p targets the mRNA of [this gene product] [miRTarBase, ncRDeathDB; PMID 23608225, 23013439, 25109742]
7. hsa-miR-146;hsa-miR-146a targets the mRNA of [this gene product] [miRTarBase; PMID 25047043, 25767384, 36409752]
8. hsa-miR-101* targets the mRNA of [this gene product] [ncRDeathDB; PMID 23013439, 25109742]
9. hsa-miR-143* targets the mRNA of [this gene product] [miRTarBase; PMID 24616567]
10. hsa-miR-26b-5p targets the mRNA of [this gene product] [miRTarBase; PMID 25483152]
11. hsa-miR-542-3p targets the mRNA of [this gene product] [miRTarBase; PMID 33785768]
12. Binding partners, no direction known: EPHB2 [KEGG]; HLA-B [HINT, SPIKE; PMID 17353931, 22722860, 17145710]; MAPK1 [KEGG]; MAPK4 [KEGG]; MAPK7 [KEGG]; NFATC1 [KEGG]; NFATC2 [KEGG]; NFKB1 [KEGG]; YWHAE [SPIKE; PMID 20936779]

Intercellular roles and location: intracellular, transmembrane
NetPath pathways: Advanced glycation end-products (AGE/RAGE)

Target: MT-CO2
Identifier: P00403
Protein name: Cytochrome c oxidase subunit 2